Acetyl-CoA biosynthesis in Chloroherpeton thalassium (strain ATCC 35110 / GB-78)

Class: Metabolic intermediate biosynthesis

Sub-pathway: acetyl-CoA from acetate
Step 1 of 2: Acetate kinase, gene ackA (Ctha_0510), UniProt B3QV27, EC 2.7.2.1
  acetate + ATP = acetyl phosphate + ADP [RHEA:11352]
  Cofactors: Mg(2+), Mn(2+)
  Location: Cytoplasm
  Evidence for the pathway: by sequence model
